lipopolysaccharide glucosyltransferase I (Lipopolysaccharide core biosynthesis protein rfaG, rfaG, UniProt P25740)

Organism: Escherichia coli K-12
EC: 2.4.-.-

Function:
Involved in biosynthetic process. Involved in the addition of the first glucose residue to the lipopolysaccharide core.

Reactions catalysed:
(heptosyl)2-Kdo2-lipid A + Uridine diphosphate glucose => UDP + Hydrogen Ion + glucosyl-(heptosyl)2-Kdo2-lipid A